# T-box(Tyr) regulon

Organism: Staphylococcus epidermidis ATCC 12228
Source: RegPrecise 3
Regulator type: RNA regulatory element
Size: 1 genes in 1 operons
Method: comparative genomics reconstruction; positions are relative to the first gene's start codon

Regulated operons:
- tyrS. Element: TTTGAATATAAAGGA... at -311 (score 75.8). Genes: tyrS (SE1406): Tyrosyl-tRNA synthetase (EC 6.1.1.1).

Biological process: Amino acid metabolism
Effector: Tyr-tRNA
Regulator family: RF00230
Regulog: T-box(Tyr) - Staphylococcaceae
